Pathway figure: Factor H structure and function
Paper: Properdin: a tightly regulated critical inflammatory modulator. Adam Z. Blatt, et al. Immunol Rev. 2016 Nov;274(1):172-190. PMC5096056, F3

Caption: Factor H structure and function. (A) Simplified schematic representation of Factor H and disease associations. Factor H is composed of 20 homologous complement control protein (CCP) domains. The N‐terminal 4 domains bind C3b and contain the regulatory functions of Factor H, while the C‐terminal domains 19–20 bind both C3b and polyanions to anchor Factor H to cell surfaces. Dense deposit disease (DDD) occurs when the N‐terminal domains are impaired or absent (due to Factor H deficiency), whereas most mutations in Factor H associated with atypical hemolytic uremic syndrome (aHUS) are found in the C‐terminus, resulting in defective cell‐surface alternative pathway regulation. The Y402H polymorphism in domain 7 is strongly associated with the development of age‐related macular degeneration (AMD). (B) Factor H regulatory functions. Factor H N‐terminal domains 1–4 regulate the alternative pathway via three different mechanisms: (left) competing with Factor B (FB) for binding to C3b; (middle) accelerating the decay of the alternative pathway C3 convertase; and (right) acting as a cofactor for FI‐mediated cleavage of C3b to iC3b, a C3 fragment that cannot bind FB
